Putative molecular mechanisms and signaling pathways that may regulate the endothelial-to-mesenchymal transition (EndoMT) process in systemic sclerosis
The contribution of mesenchymal transitions to the pathogenesis of systemic sclerosis. Irene Rosa, et al. Eur J Rheumatol. 2020 Oct;7(Suppl 3):S157-S164. PMC7647682, F3

Schematic representation of the putative molecular mechanisms and signaling pathways that may regulate the endothelial-to-mesenchymal transition (EndoMT) process in systemic sclerosis. One central pathway is initiated following TGF-β-binding and subsequent activation of both Smad-dependent and Smad-independent TGF-β pathways. Activation of the Smad-independent pathway results in GSK 3β phosphorylation/inhibition by the PKC-δ and c-Abl non-receptor kinases, and consequent stabilization and nuclear translocation of the transcriptional regulator Snail1. Upon accumulation in the nucleus, Snail 1 triggers the acquisition of the myofibroblast phenotype through the upregulation of mesenchymal markers and downregulation of endothelial markers. The Wnt/Frizzled pathway may also lead to GSK 3β phosphorylation, followed by β-catenin stabilization and nuclear translocation. ET-1 may participate in the EndoMT process through a synergistic stimulation of the Smad-dependent TGF-β pathway. Activation of the Delta/Notch pathway with cleaved intracellular domain of Notch (NICD) translocation to the nucleus may also contribute to EndoMT induction. The cleavage of uPAR by MMP-12 results in an integrin-dependent increase in adhesion of cells to the extracellular matrix and generation of the cell tension, which is required for the assembly of α-SMA into stress fibers and the acquisition of a myofibroblast-like phenotype.

Automatic matches of the figure's words to Homo sapiens gene names (unchecked): SMAD4, SMAD2, SMAD3, CTNNB1, CDH5
